RRAS
Organism: Homo sapiens
Identifier: P10301
Protein name: Ras-related protein R-Ras

Regulation collected from pathway and interaction resources:
SRC (Proto-oncogene tyrosine-protein kinase Src) inhibits (majority of sources) or activates RRAS [BEL-Large-Corpus, DOMINO, HPRD, PhosphoSite, SIGNOR, SPIKE, Wang, iPTMnet, phosphoELM; PMID 17474147, 10570155, 11682467, 15212693]
ARAF (Serine/threonine-protein kinase A-Raf) acts on RRAS [BioGRID, HINT, HPRD, Lit-BM-17, PhosphoPoint; PMID 12620389, 10848612]
EPHB2 (Ephrin type-B receptor 2) inhibits RRAS [HPRD, PhosphoPoint, PhosphoSite, SIGNOR, Wang, iPTMnet, phosphoELM; PMID 10570155, 11682467]
NOTCH1 (Neurogenic locus notch homolog protein 1) activates RRAS [SignaLink3; PMID 17664272, 23331499]
FYN (Tyrosine-protein kinase Fyn) activates RRAS [DOMINO, SPIKE, Wang; PMID 17474147]
MAPK3 (Mitogen-activated protein kinase 3) acts on RRAS [PhosphoSite; PMID 27086924]
OSBPL3 (Oxysterol-binding protein-related protein 3) inhibits RRAS [SIGNOR; PMID 18270267]
SOS1 (Son of sevenless homolog 1) activates RRAS [HPRD, Wang; PMID 11560935]
Signalling regulators without a cited paper, each activates RRAS: ARHGAP35 [KEGG]; PRKCA, PRKCB, PRKCG, PTK2, RAPGEF2, RASGRF2, RASGRP1, RASGRP3, RASGRP4, SOS2, YES1 [Wang]; RASGRF1, RASGRP2 [KEGG, Wang]
Signalling regulators without a cited paper, each inhibits RRAS: DAB2IP, EFNB1, EFNB2, EFNB3, NF1, PLCE1, PLXND1, RASA1, RASA2 [Wang]; PFDN5, PLXNB2 [KEGG]
SP3 (Transcription factor Sp3) induces transcription of RRAS [HTRI, HTRIdb, DoRothEA confidence D; PMID 19011236]
hsa-miR-124-3p targets the mRNA of RRAS [miRTarBase; PMID 24861879]
hsa-miR-449 targets the mRNA of RRAS [miRTarBase; PMID 26381333]
Phosphorylation at Tyr66 by SRC [BEL-Large-Corpus, HPRD, KEA, PhosphoSite, SIGNOR, phosphoELM; PMID 10570155, 11682467, 15212693]; EPHB2 [HPRD, KEA, PhosphoSite, SIGNOR, phosphoELM; PMID 10570155, 11682467]
Phosphorylation at Ser201 by MAPK3 [PhosphoSite]; MAPK1 [PhosphoSite]
Binding partners, no direction known: BCL2 [HPRD, Lit-BM-17; PMID 8232588]; CRK [DOMINO, SPIKE; PMID 17474147]; GRB2 [DOMINO, SPIKE; PMID 17474147]; NCK1 [DOMINO, HINT, HPRD, Lit-BM-17, SPIKE; PMID 17474147, 10671570]; PLCG1 [DOMINO, InnateDB, SPIKE; PMID 17474147]; PPP2CA [HPRD, SPIKE, Wang; PMID 17163575]; RAP1GDS1 [HINT, HuRI; PMID 33961781]

Intercellular roles and location: intracellular, plasma membrane
SignaLink pathways: Receptor tyrosine kinase